Automatic matches of the figure's words to Homo sapiens gene names (unchecked): SLIT2, IL4R, ROBO4, ERBB4, EGFR, TPR, PKD2, CDON, PKD1, KCNB1, PRKCD, BTRC, LYN, OSBP, PRKX, SRGAP3, AURKB, PIP4K2A, ABL1, BAIAP2, SPAG9, RAP1GAP, WASF1, CAMK4, HDAC4, GJB2, ARFIP1, DNM2, MPRIP, RIF1, CTTN, CTNNB1, ARHGEF18, ATM, MAP3K5, BCORL1, MAPK3, PPP1R14A, ROCK1, PRKACA, JAK2, BTK, CAMK2D, PTRH2, MAST2, APOA1, HDAC5, SSH1, PTPRG, PI4KB, DLC1, DAAM1, PTEN, BAD, MAML2, PLCG1, CTBP1, ARID1B, SET, SETBP1, RELA, MEF2A, NCOA1, SNAI1, RBPJ, JAK3, MEF2C, NR3C1, STAT5A, NCOR2, FOXP3, MEF2D, RUNX2, BHLHE41

Caption: Pathway signalling network of the common gene regulators associated with the top-ranking 100 CpG sites. Three genes (PRKD1, HDAC4, and STAT5A) have a minimum of 20 connectivities
Paper: Genome-wide identification of methylated CpG sites in nongenital cutaneous warts. Laith N. AL-Eitan, et al. BMC Med Genomics. 2020;13:100. PMC7346436, F8
Pathway figure: Pathway signalling network of the common gene regulators associated with the top-ranking 100 CpG sites
